Possible Homo sapiens genes, matched automatically to the figure's text: EGFR, MTOR, AR, SLC3A2, MT1G, SLC7A11, GPX4

Caption: Reversing resistance or enhancing the efficacy of targeted therapy and chemotherapy by targeting the ferroptosis pathway. (A) Targeted drugs exert antitumor effects by blocking oncogenic signaling pathways, but innate or acquired resistance reduces their efficacy. (B) One of the mechanisms of resistance is reduced susceptibility to ferroptosis. Targeting multiple pathways in ferroptosis to restore their response to ferroptosis could eliminate resistance or improve the efficacy of existing standard treatments, including chemotherapy and targeted therapy. System Xc− and GPX4 have critical roles in preventing ferroptosis and potential targets to reverse treatment resistance. Other factors that regulate the redox of intracellular lipid are also have critical roles in anticancer treatment resistance. Many approved drugs target those potential targets and may reverse the resistance by exploiting ferroptosis pathway.
Paper: Targeting Ferroptosis Pathway to Combat Therapy Resistance and Metastasis of Cancer. Xuan Liu, et al. Front Pharmacol. 2022;13:909821. PMC9280276, F2
Pathway figure: Targeting Ferroptosis Pathway to Combat Therapy Resistance and Metastasis of Cancer
